MNXR114129: 5'-triphospho-[mRNA] phosphohydrolase

Reaction: 2 H(+) + (5')ppPur-mRNA + phosphate = 5'-Triphospho-[mRNA] + H2O
Mass and charge balanced.
Compounds:
- H(+) (MNXM1; mnx:PROTON), H, charge 1, SMILES [H+]
- (5')ppPur-mRNA (MNXM92760; keggC:C02100), C15H27O22P4*3, charge 0, SMILES [*][C@@H]1O[C@H](COP(=O)(O)O[C@H]2[C@@H](O)[C@H]([*])O[C@@H]2COP(=O)(O)O[C@H]2[C@@H](O)[C@H]([*])O[C@@H]2COP(=O)(O)OP(=O)(O)O)[C@@H](O)[C@H]1O
- phosphate (MNXM9; chebi:43474), HO4P, charge -2, SMILES [H]OP(=O)([O-])[O-]
- 5'-Triphospho-[mRNA] (MNXM726825; keggC:C20864), C15H28O25P5*3, charge 0, SMILES [*][C@@H]1O[C@H](COP(=O)(O)O[C@H]2[C@@H](O)[C@H]([*])O[C@@H]2COP(=O)(O)O[C@H]2[C@@H](O)[C@H]([*])O[C@@H]2COP(=O)(O)OP(=O)(O)OP(=O)(O)O)[C@@H](O)[C@H]1O
- H2O (WATER; mnx:WATER), H2O, charge 0, SMILES [H]O[H]
EC numbers: 3.6.1.-

The same reaction in each source database:
- KEGG R10814 (5'-triphospho-[mRNA] phosphohydrolase): 5'-Triphospho-[mRNA] + H2O <=> (5')ppPur-mRNA + Orthophosphate
